Organism: Escherichia coli K-12 MG1655

Pathways:
phospholipid biosynthesis CL(16:0/18:1(9Z)/17:0cycw7c/17:0cycw7c) (PW001365); phospholipid biosynthesis CL(16:0/18:1(9Z)/17:0cycw7c/18:1(9Z)) (PW001366); phospholipid biosynthesis CL(16:0/18:1(9Z)/18:1(9Z)/14:0) (PW001367); phospholipid biosynthesis CL(16:0/18:1(9Z)/18:1(9Z)/16:0) (PW001368); phospholipid biosynthesis CL(16:0/18:1(9Z)/18:1(9Z)/16:1(9Z)) (PW001369); phospholipid biosynthesis CL(16:0/18:1(9Z)/18:1(9Z)/17:0cycw7c) (PW001370); phospholipid biosynthesis CL(16:0/18:1(9Z)/18:1(9Z)/18:1(9Z)) (PW001371); phospholipid biosynthesis CL(16:0/18:1(9Z)/18:1(9Z)/19:0cycv8c) (PW001378); phospholipid biosynthesis CL(16:0/18:1(9Z)/19:0cycv8c/16:0) (PW001379); phospholipid biosynthesis CL(16:0/18:1(9Z)/19:0cycv8c/18:1(9Z)) (PW001380); phospholipid biosynthesis CL(16:0/18:1(9Z)/19:0cycv8c/19:0cycv8c) (PW001381); phospholipid biosynthesis CL(16:0/19:0cycv8c/14:0/14:0) (PW001382); phospholipid biosynthesis CL(16:0/19:0cycv8c/14:0/16:0) (PW001389); phospholipid biosynthesis CL(16:0/19:0cycv8c/16:0/14:0) (PW001391); phospholipid biosynthesis CL(16:0/19:0cycv8c/16:1(9Z)/16:1(9Z)) (PW001393); phospholipid biosynthesis CL(16:0/19:0cycv8c/17:0cycw7c/16:0) (PW001399); phospholipid biosynthesis CL(16:0/19:0cycv8c/17:0cycw7c/17:0cycw7c) (PW001400); phospholipid biosynthesis CL(16:0/19:0cycv8c/18:1(9Z)/18:1(9Z)) (PW001402); phospholipid biosynthesis CL(16:0/19:0cycv8c/18:1(9Z)/19:0cycv8c) (PW001409); phospholipid biosynthesis CL(16:0/19:0cycv8c/19:0cycv8c/14:0) (PW001410); phospholipid biosynthesis CL(16:0/19:0cycv8c/19:0cycv8c/18:1(9Z)) (PW001413); phospholipid biosynthesis CL(16:1(9Z)/14:0/14:0/16:1(9Z)) (PW001416); phospholipid biosynthesis CL(16:1(9Z)/14:0/14:0/18:1(9Z)) (PW001417); phospholipid biosynthesis CL(16:1(9Z)/14:0/14:0/19:0cycv8c) (PW001418); phospholipid biosynthesis CL(16:1(9Z)/14:0/16:1(9Z)/14:0) (PW001419); phospholipid biosynthesis CL(16:1(9Z)/14:0/17:0cycw7c/17:0cycw7c) (PW001421); phospholipid biosynthesis CL(16:1(9Z)/14:0/18:1(9Z)/14:0) (PW001425); phospholipid biosynthesis CL(16:1(9Z)/14:0/18:1(9Z)/18:1(9Z)) (PW001427); phospholipid biosynthesis CL(16:1(9Z)/14:0/19:0cycv8c/14:0) (PW001429); phospholipid biosynthesis CL(16:1(9Z)/15:0cyclo/14:0/15:0cyclo) (PW001431); phospholipid biosynthesis CL(16:1(9Z)/15:0cyclo/14:0/16:1(9Z)) (PW001437); phospholipid biosynthesis CL(16:1(9Z)/15:0cyclo/15:0cyclo/14:0) ) (PW001724); phospholipid biosynthesis CL(16:1(9Z)/15:0cyclo/15:0cyclo/17:0cycw7c) (PW001440); phospholipid biosynthesis CL(16:1(9Z)/15:0cyclo/15:0cyclo/18:1(9Z)) (PW001441); phospholipid biosynthesis CL(16:1(9Z)/15:0cyclo/15:0cyclo/19:0cycv8c) (PW001442); phospholipid biosynthesis CL(16:1(9Z)/15:0cyclo/16:0/16:1(9Z)) (PW001449); phospholipid biosynthesis CL(16:1(9Z)/15:0cyclo/16:1(9Z)/14:0) (PW001450); phospholipid biosynthesis CL(16:1(9Z)/15:0cyclo/16:1(9Z)/15:0cyclo) (PW001451); phospholipid biosynthesis CL(16:1(9Z)/15:0cyclo/16:1(9Z)/16:0) (PW001452); phospholipid biosynthesis CL(16:1(9Z)/15:0cyclo/16:1(9Z)/16:1(9Z)) (PW001453); phospholipid biosynthesis CL(16:1(9Z)/15:0cyclo/16:1(9Z)/18:1(9Z)) (PW001455); phospholipid biosynthesis CL(16:1(9Z)/15:0cyclo/16:1(9Z)/19:0cycv8c) (PW001456); phospholipid biosynthesis CL(16:1(9Z)/15:0cyclo/17:0cycw7c/15:0cyclo) (PW001457); phospholipid biosynthesis CL(16:1(9Z)/15:0cyclo/17:0cycw7c/16:1(9Z)) (PW001458); phospholipid biosynthesis CL(16:1(9Z)/15:0cyclo/17:0cycw7c/17:0cycw7c) (PW001459); phospholipid biosynthesis CL(16:1(9Z)/15:0cyclo/18:1(9Z)/15:0cyclo) (PW001460); phospholipid biosynthesis CL(16:1(9Z)/15:0cyclo/18:1(9Z)/16:1(9Z)) (PW001461); phospholipid biosynthesis CL(16:1(9Z)/15:0cyclo/18:1(9Z)/18:1(9Z)) (PW001462); phospholipid biosynthesis CL(16:1(9Z)/15:0cyclo/19:0cycv8c/15:0cyclo) (PW001463); phospholipid biosynthesis CL(16:1(9Z)/15:0cyclo/19:0cycv8c/16:1(9Z)) (PW001468); phospholipid biosynthesis CL(16:1(9Z)/16:0/14:0/14:0) (PW001470); phospholipid biosynthesis CL(16:1(9Z)/16:0/14:0/16:0) (PW001471); phospholipid biosynthesis CL(16:1(9Z)/16:0/14:0/16:1(9Z)) (PW001472); phospholipid biosynthesis CL(16:1(9Z)/16:0/16:0/14:0) (PW001477); phospholipid biosynthesis CL(16:1(9Z)/16:0/16:0/17:0cycw7c) (PW001478); phospholipid biosynthesis CL(16:1(9Z)/16:0/16:0/18:1(9Z)) (PW001479); phospholipid biosynthesis CL(16:1(9Z)/16:0/16:0/19:0cycv8c) (PW001480); phospholipid biosynthesis CL(16:1(9Z)/16:0/16:1(9Z)/14:0) (PW001481); phospholipid biosynthesis CL(16:1(9Z)/16:0/16:1(9Z)/16:0) (PW001486); phospholipid biosynthesis CL(16:1(9Z)/16:0/16:1(9Z)/16:1(9Z)) (PW001487); phospholipid biosynthesis CL(16:1(9Z)/16:0/16:1(9Z)/17:0cycw7c) (PW001488); phospholipid biosynthesis CL(16:1(9Z)/16:0/16:1(9Z)/18:1(9Z)) (PW001489); phospholipid biosynthesis CL(16:1(9Z)/16:0/16:1(9Z)/19:0cycv8c) (PW001490); phospholipid biosynthesis CL(16:1(9Z)/16:0/17:0cycw7c/16:0) (PW001491); phospholipid biosynthesis CL(16:1(9Z)/16:0/17:0cycw7c/16:1(9Z)) (PW001496); phospholipid biosynthesis CL(16:1(9Z)/16:0/17:0cycw7c/17:0cycw7c) (PW001497); phospholipid biosynthesis CL(16:1(9Z)/16:0/18:1(9Z)/16:0) (PW001501); phospholipid biosynthesis CL(16:1(9Z)/16:0/18:1(9Z)/16:1(9Z)) (PW001503); phospholipid biosynthesis CL(16:1(9Z)/16:0/18:1(9Z)/18:1(9Z)) (PW001504); phospholipid biosynthesis CL(16:1(9Z)/16:0/19:0cycv8c/16:0) (PW001505); phospholipid biosynthesis CL(16:1(9Z)/16:0/19:0cycv8c/16:1(9Z)) (PW001508); phospholipid biosynthesis CL(16:1(9Z)/16:0/19:0cycv8c/19:0cycv8c) (PW001509); phospholipid biosynthesis CL(16:1(9Z)/16:1(9Z)/14:0/14:0) (PW001510); phospholipid biosynthesis CL(16:1(9Z)/16:1(9Z)/14:0/15:0cyclo) (PW001511); phospholipid biosynthesis CL(16:1(9Z)/16:1(9Z)/14:0/16:0) (PW001512); phospholipid biosynthesis CL(16:1(9Z)/16:1(9Z)/14:0/16:1(9Z)) (PW001513); phospholipid biosynthesis CL(16:1(9Z)/16:1(9Z)/14:0/17:0cycw7c) (PW001520); phospholipid biosynthesis CL(16:1(9Z)/16:1(9Z)/14:0/18:1(9Z)) (PW001521); phospholipid biosynthesis CL(16:1(9Z)/16:1(9Z)/14:0/19:0cycv8c) (PW001522); phospholipid biosynthesis CL(16:1(9Z)/16:1(9Z)/16:1(9Z)/14:0) (PW001523); phospholipid biosynthesis CL(16:1(9Z)/16:1(9Z)/16:1(9Z)/17:0cycw7c) (PW001524); phospholipid biosynthesis CL(16:1(9Z)/16:1(9Z)/16:1(9Z)/18:1(9Z)) (PW001525); phospholipid biosynthesis CL(16:1(9Z)/16:1(9Z)/16:1(9Z)/19:0cycv8c) (PW001526); phospholipid biosynthesis CL(16:1(9Z)/16:1(9Z)/17:0cycw7c/14:0) (PW001535); phospholipid biosynthesis CL(16:1(9Z)/16:1(9Z)/17:0cycw7c/15:0cyclo) (PW001536); phospholipid biosynthesis CL(16:1(9Z)/16:1(9Z)/17:0cycw7c/16:0) (PW001537); phospholipid biosynthesis CL(16:1(9Z)/16:1(9Z)/17:0cycw7c/16:1(9Z)) (PW001538); phospholipid biosynthesis CL(16:1(9Z)/16:1(9Z)/17:0cycw7c/17:0cycw7c) (PW001539); phospholipid biosynthesis CL(16:1(9Z)/16:1(9Z)/17:0cycw7c/18:1(9Z)) (PW001542); phospholipid biosynthesis CL(16:1(9Z)/16:1(9Z)/17:0cycw7c/19:0cycv8c) (PW001543); phospholipid biosynthesis CL(16:1(9Z)/16:1(9Z)/18:1(9Z)/14:0) (PW001544); phospholipid biosynthesis CL(16:1(9Z)/16:1(9Z)/18:1(9Z)/15:0cyclo) (PW001545); phospholipid biosynthesis CL(16:1(9Z)/16:1(9Z)/18:1(9Z)/16:0) (PW001546); phospholipid biosynthesis CL(16:1(9Z)/16:1(9Z)/18:1(9Z)/16:1(9Z)) (PW001547); phospholipid biosynthesis CL(16:1(9Z)/16:1(9Z)/18:1(9Z)/17:0cycw7c) (PW001548); phospholipid biosynthesis CL(16:1(9Z)/16:1(9Z)/18:1(9Z)/18:1(9Z)) (PW001549); phospholipid biosynthesis CL(16:1(9Z)/16:1(9Z)/18:1(9Z)/19:0cycv8c) (PW001550); phospholipid biosynthesis CL(16:1(9Z)/16:1(9Z)/19:0cycv8c/14:0) (PW001551); phospholipid biosynthesis CL(16:1(9Z)/16:1(9Z)/19:0cycv8c/15:0cyclo) (PW001552); phospholipid biosynthesis CL(16:1(9Z)/16:1(9Z)/19:0cycv8c/16:0) (PW001553); phospholipid biosynthesis CL(16:1(9Z)/16:1(9Z)/19:0cycv8c/16:1(9Z)) (PW001554); phospholipid biosynthesis CL(16:1(9Z)/16:1(9Z)/19:0cycv8c/17:0cycw7c) (PW001555); phospholipid biosynthesis CL(16:1(9Z)/16:1(9Z)/19:0cycv8c/18:1(9Z)) (PW001556); phospholipid biosynthesis CL(16:1(9Z)/17:0cycw7c/14:0/16:1(9Z)) (PW001558); phospholipid biosynthesis CL(16:1(9Z)/17:0cycw7c/14:0/17:0cycw7c) (PW001559); phospholipid biosynthesis CL(16:1(9Z)/17:0cycw7c/16:1(9Z)/14:0) (PW001560); phospholipid biosynthesis CL(16:1(9Z)/17:0cycw7c/16:1(9Z)/17:0cycw7c) (PW001561); phospholipid biosynthesis CL(16:1(9Z)/17:0cycw7c/17:0cycw7c/14:0) (PW001562); phospholipid biosynthesis CL(16:1(9Z)/17:0cycw7c/17:0cycw7c/16:1(9Z)) (PW001563); phospholipid biosynthesis CL(16:1(9Z)/17:0cycw7c/17:0cycw7c/17:0cycw7c) (PW001564); phospholipid biosynthesis CL(16:1(9Z)/17:0cycw7c/17:0cycw7c/18:1(9Z)) (PW001565); phospholipid biosynthesis CL(16:1(9Z)/17:0cycw7c/17:0cycw7c/19:0cycv8c) (PW001566); phospholipid biosynthesis CL(16:1(9Z)/17:0cycw7c/18:1(9Z)/17:0cycw7c) (PW001567); phospholipid biosynthesis CL(16:1(9Z)/17:0cycw7c/18:1(9Z)/18:1(9Z)) (PW001568); phospholipid biosynthesis CL(16:1(9Z)/17:0cycw7c/19:0cycv8c/17:0cycw7c) (PW001569); phospholipid biosynthesis CL(16:1(9Z)/17:0cycw7c/19:0cycv8c/19:0cycv8c) (PW001570); phospholipid biosynthesis CL(16:1(9Z)/18:1(9Z)/14:0/14:0) (PW001571); phospholipid biosynthesis CL(16:1(9Z)/18:1(9Z)/14:0/16:1(9Z)) (PW001572); phospholipid biosynthesis CL(16:1(9Z)/18:1(9Z)/14:0/18:1(9Z)) (PW001573); phospholipid biosynthesis CL(16:1(9Z)/18:1(9Z)/16:1(9Z)/14:0) (PW001574); phospholipid biosynthesis CL(16:1(9Z)/18:1(9Z)/16:1(9Z)/17:0cycw7c) (PW001575); phospholipid biosynthesis CL(16:1(9Z)/18:1(9Z)/16:1(9Z)/18:1(9Z)) (PW001576); phospholipid biosynthesis CL(16:1(9Z)/18:1(9Z)/16:1(9Z)/19:0cycv8c) (PW001589); phospholipid biosynthesis CL(16:1(9Z)/18:1(9Z)/17:0cycw7c/16:1(9Z)) (PW001590); phospholipid biosynthesis CL(16:1(9Z)/18:1(9Z)/17:0cycw7c/17:0cycw7c) (PW001591); phospholipid biosynthesis CL(16:1(9Z)/18:1(9Z)/17:0cycw7c/18:1(9Z)) (PW001592); phospholipid biosynthesis CL(16:1(9Z)/18:1(9Z)/18:1(9Z)/14:0) (PW001593); phospholipid biosynthesis CL(16:1(9Z)/18:1(9Z)/18:1(9Z)/16:1(9Z)) (PW001602); phospholipid biosynthesis CL(16:1(9Z)/18:1(9Z)/18:1(9Z)/17:0cycw7c) (PW001603); phospholipid biosynthesis CL(16:1(9Z)/18:1(9Z)/18:1(9Z)/18:1(9Z)) (PW001604); phospholipid biosynthesis CL(16:1(9Z)/18:1(9Z)/18:1(9Z)/19:0cycv8c) (PW001605); phospholipid biosynthesis CL(16:1(9Z)/18:1(9Z)/19:0cycv8c/16:1(9Z)) (PW001606); phospholipid biosynthesis CL(16:1(9Z)/18:1(9Z)/19:0cycv8c/18:1(9Z)) (PW001611); phospholipid biosynthesis CL(16:1(9Z)/19:0cycv8c/14:0/14:0) (PW001615); phospholipid biosynthesis CL(16:1(9Z)/19:0cycv8c/14:0/16:1(9Z)) (PW001616); phospholipid biosynthesis CL(16:1(9Z)/19:0cycv8c/16:1(9Z)/14:0) (PW001624); phospholipid biosynthesis CL(16:1(9Z)/19:0cycv8c/16:1(9Z)/17:0cycw7c) (PW001625); phospholipid biosynthesis CL(16:1(9Z)/19:0cycv8c/17:0cycw7c/16:1(9Z)) (PW001627); phospholipid biosynthesis CL(16:1(9Z)/19:0cycv8c/17:0cycw7c/17:0cycw7c) (PW001628); phospholipid biosynthesis CL(16:1(9Z)/19:0cycv8c/17:0cycw7c/19:0cycv8c) (PW001631); phospholipid biosynthesis CL(16:1(9Z)/19:0cycv8c/18:1(9Z)/18:1(9Z)) (PW001636); phospholipid biosynthesis CL(16:1(9Z)/19:0cycv8c/19:0cycv8c/17:0cycw7c) (PW001642); phospholipid biosynthesis CL(17:0cycw7c/15:0cyclo/14:0/14:0) (PW001650); phospholipid biosynthesis CL(17:0cycw7c/15:0cyclo/14:0/17:0cycw7c) (PW001651); phospholipid biosynthesis CL(17:0cycw7c/15:0cyclo/16:0/17:0cycw7c) (PW001652); phospholipid biosynthesis CL(17:0cycw7c/15:0cyclo/16:1(9Z)/17:0cycw7c) (PW001653); phospholipid biosynthesis CL(17:0cycw7c/15:0cyclo/17:0cycw7c/14:0) (PW001654); phospholipid biosynthesis CL(17:0cycw7c/15:0cyclo/17:0cycw7c/15:0cyclo) (PW001655); phospholipid biosynthesis CL(17:0cycw7c/15:0cyclo/17:0cycw7c/16:0) (PW001656); phospholipid biosynthesis CL(17:0cycw7c/15:0cyclo/17:0cycw7c/16:1(9Z)) (PW001657); phospholipid biosynthesis CL(17:0cycw7c/15:0cyclo/17:0cycw7c/17:0cycw7c) (PW001658); phospholipid biosynthesis CL(17:0cycw7c/15:0cyclo/17:0cycw7c/18:1(9Z)) (PW001659); phospholipid biosynthesis CL(17:0cycw7c/15:0cyclo/17:0cycw7c/19:0cycv8c) (PW001660); phospholipid biosynthesis CL(17:0cycw7c/15:0cyclo/18:1(9Z)/17:0cycw7c) (PW001661); phospholipid biosynthesis CL(17:0cycw7c/15:0cyclo/19:0cycv8c/17:0cycw7c) (PW001662); phospholipid biosynthesis CL(17:0cycw7c/16:0/14:0/16:0) (PW001663); phospholipid biosynthesis CL(17:0cycw7c/16:0/14:0/17:0cycw7c) (PW001674); phospholipid biosynthesis CL(17:0cycw7c/16:0/16:0/14:0) (PW001675); phospholipid biosynthesis CL(17:0cycw7c/16:0/16:0/17:0cycw7c) (PW001676); phospholipid biosynthesis CL(17:0cycw7c/16:0/16:1(9Z)/17:0cycw7c) (PW001677); phospholipid biosynthesis CL(17:0cycw7c/16:0/17:0cycw7c/14:0) (PW001678); phospholipid biosynthesis CL(17:0cycw7c/16:0/17:0cycw7c/16:0) (PW001681); phospholipid biosynthesis CL(17:0cycw7c/16:0/17:0cycw7c/16:1(9Z)) (PW001682); phospholipid biosynthesis CL(17:0cycw7c/16:0/17:0cycw7c/17:0cycw7c) (PW001683); phospholipid biosynthesis CL(17:0cycw7c/16:0/17:0cycw7c/18:1(9Z)) (PW001684); phospholipid biosynthesis CL(17:0cycw7c/16:0/17:0cycw7c/19:0cycv8c) (PW001689); phospholipid biosynthesis CL(17:0cycw7c/16:0/18:1(9Z)/17:0cycw7c) (PW001690); phospholipid biosynthesis CL(17:0cycw7c/16:0/19:0cycv8c/17:0cycw7c) (PW001691); phospholipid biosynthesis CL(17:0cycw7c/16:1(9Z)/14:0/16:1(9Z)) (PW001693); phospholipid biosynthesis I (18:0, 18:0) (PW001001); phospholipid biosynthesis I (CL(18:2(9Z,12Z)/18:2(9Z,12Z)/18:2(9Z,12Z)/18:2(9Z,12Z)) ) (PW001025); phospholipid biosynthesisCL(16:0/16:1(9Z)/16:1(9Z)/19:0cycv8c) (PW001314); phospholipid biosynthesisCL(16:1(9Z)/15:0cyclo/16:1(9Z)/17:0cycw7c) (PW001454)

Protein: Phosphatidylserine decarboxylase proenzyme (psd, b4160, UniProt P0A8K1); also called Phosphatidylserine decarboxylase alpha chain, Phosphatidylserine decarboxylase beta chain (part 3 of 3)